Exchange and demand reactions in Escherichia coli
Subsystem of Feist2007_EcMetabol_flux2 (BioModels MODEL3023641273), a genome-scale metabolic model of Escherichia coli. It holds 304 reactions.

Boundary reactions, cytosol, leaves the system: 4 Hydroxy benzyl alcohol; 5 deoxyribose; Aminoacetaldehyde; 4 hydroxy 5 methyl 3 2H furanone; Oxamate.

Boundary reactions, extra_organism, leaves the system: R Propane 1 2 diol; S Propane 1 2 diol; 1 4 alpha D glucan; 1 5 Diaminopentane; 2 3 Cyclic AMP; 2 3 Cyclic CMP; 2 3 Cyclic GMP; 2 3 Cyclic UMP; 2 3 diaminopropionate; meso 2 6 Diaminoheptanedioate; 2 Dehydro 3 deoxy D gluconate; 3 4 Dihydroxyphenylacetaldehyde; 3 AMP; 3 cmp; 3 GMP; 3 hydroxycinnamic acid; 3 3 hydroxy phenyl propionate; 3 UMP; 4 Aminobutanoate; 4 Hydroxyphenylacetaldehyde; 5 Dehydro D gluconate; L alanine D glutamate meso 2 6 diaminoheptanedioate D alanine; L alanine D glutamate meso 2 6 diaminoheptanedioate; Acetate; Acetoacetate; Acetaldehyde; N Acetyl D galactosamine 1 phosphate; N Acetyl D galactosamine; N Acetyl D glucosamine 1 phosphate; N Acetyl D glucosamine; N Acetyl D mannosamine; N Acetylmuramate; N Acetylneuraminate; 4 Amino 4 deoxy L arabinose modified core oligosaccharide lipid A; O Acetyl L serine; Adenine; Adenosine; Adenosylcobalamin; silver; Agmatine; 2 Oxoglutarate; beta Alanine; D Alanine; L Alanine; D Alanyl D alanine; D Allose; Allantoin; AMP; N Acetyl D glucosamine anhydrous N Acetylmuramic acid; L Arabinose; aerobactin minus Fe3; Aerobactin; L Arginine; L Ascorbate; L Asparagine; arsenite; L Aspartate; Butyrate n C40; butanesulfonate; Cobinamide; Cadmium; Cys Gly; Choline; Citrate; CMP; core oligosaccharide lipid A; coprogen; coprogen unloaded no Fe III; L Carnitine; Cytosine; Cu; Hydrogen cyanide CHN; Cyanate CNO; D Cysteine; L Cysteine; Cytidine; Deoxyadenosine; dAMP; Decanoate n C100; dCMP; Deoxycytidine; Dodecanoate n C120; dGMP; Deoxyguanosine; Dihydroxyacetone; dIMP; Deoxyinosine; Dimethyl sulfide; Dimethyl sulfoxide; Dopamine; dTMP; dUMP; Deoxyuridine; enterobacterial common antigen x4 core oligosaccharide lipid A; phosphoethanolamine KDO 2 lipid A; Enterochelin; Ethanolamine; ethanesulfonate; Ethanol; D Fructose 6 phosphate; Formaldehyde; Fe III dicitrate; ferric 2 3 dihydroxybenzoylserine; Fe III hydroxamate; Fe III hydoxamate unloaded; Ferrichrome; Ferrichrome minus Fe III; Fe enterobactin; ferroxamine; ferroxamine minus Fe 3; Formate; D Fructose; fructoselysine; D Fructuronate; L Fucose; Fumarate; D Glucose 1 phosphate; sn Glycero 3 phosphocholine; sn Glycero 3 phosphoethanolamine; Glycerophosphoglycerol; sn Glycero 3 phospho 1 inositol; Glycerophosphoserine; D Glucose 6 phosphate; alpha D Galactose 1 phosphate; beta D Galactose; D Galactose; D Galactarate; D Galactonate; L Galactonate; Galactitol; D Galacturonate; D Glucosamine 6 phosphate; D Glucosamine; gamma butyrobetaine; GDP; D Gluconate; D Glucarate; D Glucuronate 1 phosphate; D Glucuronate; L Glutamine; L Glutamate; Glycine; D Glyceraldehyde; Glycine betaine; Glycerol 2 phosphate; Glycerol 3 phosphate; R Glycerate; Glycerol; Glycolate; GMP.

Boundary reactions, extra_organism, leaves the system: Guanosine; Oxidized glutathione; Reduced glutathione; GTP; Guanine; H2; Hydrogen peroxide; Hydrogen sulfide; hepta acylated core oligosaccharide lipid A E coli; hepta acylated KDO 2 lipid A; Hexadecanoate n C160; Hexadecenoate n C161; Hg2; L Histidine; L Homoserine; Hexanoate n C60; Hypoxanthine; L Idonate; L Isoleucine; IMP; Indole; myo Inositol; Inosine; Isethionic acid; KDO 2 lipid IV A; D Lactate; L Lactate; Lactose; L Leucine; cold adapted KDO 2 lipid A; KDO 2 lipid A; L Lysine; L Lyxose; D Malate; L Malate; Maltose; Maltohexaose; Maltopentaose; Maltotriose; Maltotetraose; D Mannose 6 phosphate; D Mannose; 2 alpha D Mannosyl D glycerate; Melibiose; D Methionine; L Methionine; L methionine R sulfoxide; L Methionine Sulfoxide; myo Inositol hexakisphosphate; S Methyl L methionine; D Mannitol; methanesulfonate; Nitrous oxide; Nicotinate; nickel; NMN; Nitrite; Nitrate; Nitric oxide NO; O16 antigen x4 core oligosaccharide lipid A; Superoxide anion; octadecanoate n C180; octadecenoate n C181; octanoate n C80; Ornithine; Orotate; Phenylacetaldehyde; Phenethylamine; L Phenylalanine; Protoheme; R Pantothenate; Propionate n C30; Propanal; Phenylpropanoate; Phosphonate; L Proline; L Prolinylglycine; psicoselysine; O Phospho L serine; Putrescine; Pyruvate; alpha D Ribose 5 phosphate; D Ribose; L Rhamnose; D Sorbitol; D Serine; L Serine; Shikimate; sulfur dioxide; Sulfite; Spermidine; Succinate; Sucrose; sulfoacetate; L tartrate; Taurine; Thiocyanate CNS; Thiamin; L Threonine; L Threonine O 3 phosphate; Thymine; Thymidine; trimethylamine; Trimethylamine N oxide; Trehalose; L Tryptophan; Thiosulfate; tetradecanoate n C140; tetradecenoate n C141; Tyramine; L Tyrosine; Phosphotyrosine; UDP N acetyl D glucosamine; UDP N acetyl D galactosamine; UDPglucose; UDPgalactose; UDP D glucuronate; UMP; Uracil; Urea; Uridine; L Valine; Xanthine; Xanthosine 5 phosphate; Xanthosine; D Xylose; L Xylulose.

Boundary reactions, extra_organism, both ways: Calcium; Cob I alamin; Chloride; CO2; Co2; Cu2; Fe2; Fe3; D Glucose; H2O; H; potassium; magnesium; Mn2; Molybdate; Sodium; Ammonium; O2; Phosphate; Sulfate; tungstate; Zinc.